# miR-335-5p
Type: microRNA
Organism: Homo sapiens
Identifier: URS0000237AF9_9606

Targets:
- miR-335-5p (microRNA) destabilizes SP1 by post transcriptional regulation. PMID 35931409